Organism: Bifidobacterium longum NCC2705
EC: 5.3.1.6
Specific function: Catalyzes the reversible conversion of ribose-5-phosphate to ribulose 5-phosphate.
Domains: Rib_5-P_isom_A (PF06026)

Associated metabolites
ribose-5-phosphate

Pathways
Biosynthesis of amino acids (map01230); Biosynthesis of secondary metabolites (map01110); Carbon metabolism (map01200); Microbial metabolism in diverse environments (map01120); Pentose phosphate pathway (map00030)

Gene Ontology
Biological process: pentose-phosphate shunt, non-oxidative branch
Molecular function: ribose-5-phosphate isomerase activity

References
PMID 12381787

Protein: Ribose-5-phosphate isomerase A (gene RPIA, UniProt Q8G3X9, HMDBP14158); also called Phosphoriboisomerase A, PRI